Pathway figure: Commentary: Adenosine A2A Receptor Blockade Prevents Rotenone-Induced Motor Impairment in a Rat Model of Parkinsonism
Paper: Commentary: Adenosine A2A Receptor Blockade Prevents Rotenone-Induced Motor Impairment in a Rat Model of Parkinsonism. Marina F. de Souza, et al. Front Behav Neurosci. 2017;11:93. PMC5437116, F1

Caption: Schematic representation of simplified diagram demonstrating the connections within the basal circuitry, and changes in the activity of basal ganglia nuclei associated with the mechanism of symptomatic anti-Parkinsonian activity of A2A receptor antagonists. The striatum is connected to the thalamus through two pathways: indirect (striatum/globus pallidus pars externa-GPe/subthalamic-STN/nigral) and direct (globus pallidus pars interna complex-GPi/substantia nigra pars reticulate-SNr) pathways. In the normal state (A), dopamine of the substantia nigra pars compacta (SNc) acts on inhibitory D2 receptors of the indirect pathway and on stimulatory D1 receptors of the direct pathway. In (B), altered pathways are seen in Parkinson's disease caused by depletion of dopamine. In (C), the A2A receptors modulate the indirect basal ganglia pathway due the co-localization with the dopaminergic D2 receptors (A2A–D2).
